A KEGG ortholog group

Diseases:
  Osteogenesis imperfecta (H00506)

Functional classification:
  KEGG Orthology (KO) > Brite Hierarchies > Protein families: genetic information processing > Chaperones and folding catalysts
  Chaperones and folding catalysts > Other chaperones and cochaperones > Others

This ortholog is cartilage-associated protein.
KEGG ortholog K19606
Symbol: CRTAP

Genes in model organisms:
  Homo sapiens (human): CRTAP
  Mus musculus (house mouse): Crtap
  Caenorhabditis elegans (nematode): Y73F8A.26
  Danio rerio (zebrafish): crtap

References:
  Morello R and Rauch F. Role of cartilage-associated protein in skeletal development. Curr Osteoporos Rep 8:77-83 (2010) doi:10.1007/s11914-010-0010-7
  Marini JC et al. Null mutations in LEPRE1 and CRTAP cause severe recessive osteogenesis imperfecta. Cell Tissue Res 339:59-70 (2010) doi:10.1007/s00441-009-0872-0
